mitozolomide
Cricetulus griseus, Comparative Toxicogenomics Database, MeSH C040369

Interactions in context:
- MGMT protein affects the susceptibility to mitozolomide (PMID 10880022)
